MNXR183269: reaction in the MetaNetX namespace

Reaction: GDP + (GlcNAc)3(LFuc)1(Man)3(Asn)1 = GDP-L-fucose + (GlcNAc)3(Man)3(Asn)1
Not balanced or not checked.

The same reaction in each source database:
- ModelSEED rxn39950: GDP-L-fucose + (GlcNAc)3(Man)3(Asn)1 = GDP + (GlcNAc)3(LFuc)1(Man)3(Asn)1
